MMP3 (Homo sapiens): relations recorded in Comparative Toxicogenomics Database
Pathway Commons computed the links between genes from records about chemicals. Many just mean that two genes share a chemical or a treatment in the cited papers.

MMP3 has its expression controlled by BAG1 [PMID 20858459]; FN1; GPR4 [PMID 32370492]; HMOX1 [PMID 20110250]; IL1A; IL1B [PMID 18570937]; MIR184 [PMID 35690295]; NLRP3 [PMID 34791735]; PKM [PMID 20426787]; PPARA [PMID 19710929]; PRDX4 [PMID 20446767]; SNAI2 [PMID 33522089]; SNHG3 [PMID 33522089]; TNF.
MMP3 has its state changed by ABCC4 [PMID 12428247, 22162766]; ADCYAP1 [PMID 16009159, 19926922]; ADCYAP1R1 [PMID 16009159, 19926922]; ADIPOQ [PMID 16009159, 19081562]; AKR1C3 [PMID 16009159, 19010312, 20036328]; AKR1C4 [PMID 16009159, 21570127]; ARSB [PMID 20110869, 29794138]; BMP15 [PMID 16009159, 22366471]; BMP2 [PMID 16009159, 20639315, 23313114]; CA1 [PMID 12972402, 23720494]; CGA [PMID 16009159, 19501113, 20378682, 20926582, 22451503]; CGB3 [PMID 8263139, 16009159, 16085667, 18191855, 18832102, 19368227 and 13 more]; CGB5 [PMID 8263139, 16009159, 16085667, 18191855, 18832102, 19368227 and 13 more]; CGB8 [PMID 8263139, 16009159, 16085667, 18191855, 18832102, 19368227 and 13 more]; COMT [PMID 15288375, 16009159]; CRH [PMID 16009159, 17170093]; CX3CL1 [PMID 16009159, 18292196]; CYP11A1 [PMID 11502818, 15819722, 16009159]; CYP19A1 [PMID 9435150, 16009159, 16024248, 16030167, 16054388, 16569475 and 4 more]; CYP1A1 [PMID 16009159, 31374317]; CYP2B6 [PMID 23249762, 32142752]; CYP2C19 [PMID 9714305, 16009159]; DHFR [PMID 21310277, 21349824]; EDN1; EGF [PMID 1502195, 12972402].
MMP3 has its state changed by ESR1 [PMID 16009159, 16061840]; ESRRA [PMID 16009159, 20351196]; F2 [PMID 16009159, 22207716]; F2R [PMID 16009159, 22207716]; F2RL3 [PMID 16009159, 22207716]; FGF8 [PMID 16009159]; FGF9 [PMID 16009159, 22798350, 22872763]; FOLR1 [PMID 19732866, 21349824]; FSHB [PMID 8263139, 16009159, 17028438, 17099214, 17656051, 18325989 and 23 more]; GCLC [PMID 18556457, 30572105]; GDF9 [PMID 16009159, 22366471]; GNRH1 [PMID 16009159, 19261682]; GSTA1 [PMID 16009159, 23650189]; GSTA3 [PMID 16009159, 18426392, 23650189]; HSD17B1 [PMID 16009159, 16054388, 18855374]; HSD17B12 [PMID 16009159, 16166196, 17280614, 17641292]; HSD17B2 [PMID 16009159, 16054388]; HSD17B4 [PMID 16009159, 16054388]; HSD17B7 [PMID 16009159, 16054388]; HSD3B1 [PMID 16009159, 16054388]; HSPA1B [PMID 12972402, 16513158]; IFNA1 [PMID 12972402, 16005709]; IFNA13 [PMID 12972402, 16005709]; IFNG [PMID 12972402, 19306086]; IGF1 [PMID 16009159, 17656051, 19081562, 21239528, 21315524, 21885231 and 4 more].
MMP3 has its state changed by IGF2 [PMID 16009159, 24055520]; IL1A [PMID 1502195, 9278552, 12972402]; IL1B [PMID 1502195, 12972402]; IL6 [PMID 12972402, 16513158, 20471814, 21333594]; LEP [PMID 10965932, 12972402, 16009159, 19849856]; LEPR [PMID 16009159, 19849856]; LHB [PMID 8263139, 16009159, 16740971, 17154301, 19394185, 19617652 and 9 more]; MCOLN1 [PMID 12972402, 20864526]; MIR182 [PMID 12972402, 22045813]; MIR183 [PMID 12972402, 22045813]; MIR96 [PMID 12972402, 22045813]; MTHFR [PMID 16621645, 16690736, 17115185, 21349824, 21869730]; NAMPT [PMID 16009159, 23315983]; NBDY [PMID 12972402, 23720494]; NGB [PMID 12972402, 19154338]; NOG [PMID 16009159, 20639315]; NR5A1 [PMID 16009159, 20045459]; PAEP [PMID 15852231, 16009159]; PAPPA [PMID 16009159, 20130263]; POMC [PMID 16009159, 19489000, 21332028]; PPCDC [PMID 12972402, 23720494]; PRL [PMID 2943108, 12650681, 16009159]; PSEN1 [PMID 12972402, 21239495]; RAD50 [PMID 16009159, 21520325]; SLC11A2 [PMID 12972402, 19306086].
MMP3 has its state changed by SLC19A1 [PMID 16750224, 16900951, 17325736, 21349824]; SLC30A1 [PMID 12972402, 18615482]; SLC30A2 [PMID 12972402, 17065149, 17126599, 17349999, 19494234, 19496757]; SLC30A3 [PMID 12972402, 17349999]; SLC30A5 [PMID 12972402, 17234632]; SLC30A8 [PMID 12972402, 16984975]; SLC39A1 [PMID 11301334, 12888280, 12972402, 14525987, 15322118, 17126599 and 1 more]; SLC39A4 [PMID 12801924, 12972402, 14709598, 15322118, 17126599, 17202136]; SLC39A6 [PMID 12839489, 12972402, 17126599, 18272141]; SLC39A8 [PMID 12972402, 18390834, 18556457, 30572105]; SLCO1B1 [PMID 20176623, 32142752]; SLCO1B3 [PMID 20176623, 32142752]; SLCO2B1 [PMID 20176623, 32142752]; SMAD2 [PMID 16009159]; SMAD3 [PMID 16009159]; SP1 [PMID 18556457, 30572105]; SULT1E1 [PMID 16009159]; TGFB1 [PMID 16009159, 18511507, 18635743]; TNF [PMID 7532385, 12972402, 16009159, 16030167, 16513158, 16891052 and 2 more]; TRPM7 [PMID 12972402, 30770447]; TRPV5 [PMID 12972402, 23968883]; TRPV6 [PMID 12972402, 21146870]; VIP [PMID 16009159, 19926922].
MMP3 is affected by (-)-citrinin [PMID 19361540]; 1-chloro-2,4-dinitrobenzene [PMID 20146380]; 17beta-estradiol [PMID 16009159, 17404688, 19416213, 19484750, 19693291, 20106945 and 3 more]; 17beta-hydroxy-17-methylestra-4,9,11-trien-3-one [PMID 8798622]; 17beta-hydroxy-5alpha-androstan-3-one [PMID 8798622]; 2,2',4,4'-Tetrabromodiphenyl ether [PMID 32142752]; 2,3,7,8-tetrachlorodibenzodioxine [PMID 15531779, 16009159, 20865247, 23152189]; 2-(2-amino-3-methoxyphenyl)chromen-4-one [PMID 16778083, 19765281]; 3,3',4,4',5-pentachlorobiphenyl [PMID 35618242]; 3-hydroxypicolinic acid [PMID 21189019]; 5-aminolevulinic acid [PMID 12542540]; 5-chloro-7-iodoquinolin-8-ol [PMID 16648635]; 5-iodotubercidin [PMID 26953159]; BKM120 [PMID 36139627]; CGP 52608 [PMID 28238834]; Chitosamine [PMID 11229466, 12801482, 15144122, 16300972, 17109745, 17605605 and 4 more]; Copper [PMID 16648635, 20971185, 24690739]; DDT [PMID 20865247]; Delta(9)-tetrahydrocannabinol [PMID 16330497]; Dulaglutide [PMID 32004530]; EC 3.1.1.4 (phospholipase A2) inhibitor [PMID 19765281]; Glucosamine [PMID 11229466, 12801482, 15144122, 16300972, 17109745, 17605605 and 4 more]; Gold [PMID 24022940]; HU-308 [PMID 34537380]; L-proline betaine [PMID 32417162].
MMP3 is affected by Lactic Acid [PMID 30851411]; Methanandamide [PMID 16330497]; N-acetyl-L-cysteine [PMID 17395008, 34791735]; Nicotine [PMID 17151781, 18986645]; PD 168393 [PMID 29535049]; Resveratrol [PMID 18759268, 23257246, 23328930, 33515544]; S-(1,2-dichlorovinyl)-L-cysteine [PMID 35811015]; SB 203580 [PMID 20004183]; SB-202190 [PMID 19765281]; Shikonin [PMID 37268198]; Silver [PMID 19969064, 24022940]; Thioctic Acid [PMID 24975507]; U0126 [PMID 20004183]; Zinc deficiency [PMID 12972402]; aflatoxin B1 [PMID 20106945, 21641981, 22100608]; all-trans-retinoic acid [PMID 16176868, 16249480]; aluminium oxide [PMID 16488289]; anandamide [PMID 16330497]; anthra[1,9-cd]pyrazol-6(2H)-one [PMID 12832416, 16778083, 19361540, 20004183]; anti-inflammatory agent [PMID 32370492]; avobenzone [PMID 31016361]; azathioprine [PMID 22623647]; azithromycin [PMID 24890593]; benzene [PMID 19446245]; benzo[a]pyrene [PMID 17690111, 19022365, 21632981, 22228805, 27901495, 32234424].
MMP3 is affected by benzo[a]pyrene diol epoxide I [PMID 20382639]; beta-naphthoflavone [PMID 32151702]; bisphenol A [PMID 26604029, 32156529]; cadmium dichloride [PMID 30572105]; calcitriol [PMID 12040012, 16002434]; cannabidiol [PMID 27932991]; chloramphenicol [PMID 20338993]; chlorothalonil [PMID 32289622]; chondroitin sulfate [PMID 17605605, 20110869]; cinnamaldehyde [PMID 30806763]; ciprofloxacin [PMID 12428247]; cisplatin [PMID 20705681]; copper(II) sulfate [PMID 19549813]; cordycepin [PMID 19056796]; crocidolite asbestos [PMID 24160326]; crotonaldehyde [PMID 20471460]; curcumin [PMID 15713895, 18321735]; cyclosporin A [PMID 20106945, 21632981]; desferrioxamine B [PMID 35690295]; dexamethasone [PMID 20858459, 25047013, 32294208]; diallyl trisulfide [PMID 34995734]; dibenzo[a,l]pyrene [PMID 17690111]; dieckol [PMID 19330880]; diethyl maleate [PMID 33545341]; disulfiram [PMID 24690739].
MMP3 is affected by doxorubicin [PMID 29803840]; doxycycline [PMID 17267227]; endosulfan [PMID 28108160, 29391264, 30090376, 34856488]; estrogen [PMID 18570937]; farnesol [PMID 30806763]; folic acid [PMID 17320366, 21349824]; formaldehyde [PMID 27664576, 28937961]; fucoidan [PMID 16364234]; galaxolide [PMID 34687775]; gemcitabine [PMID 20531411]; geraniol [PMID 30806763]; glycitein [PMID 20188714]; hydrogen peroxide [PMID 30231594, 32949572, 33522089]; hydroquinone [PMID 15452088, 31256213]; ibuprofen [PMID 16580899]; irigenin [PMID 34600870]; lipopolysaccharide [PMID 17303203, 25613284, 34791735, 35811015, 35953652]; loliolide [PMID 30231594]; malathion [PMID 37047231]; matrix metalloproteinase inhibitor [PMID 19765281]; melittin [PMID 17303203]; methotrexate [PMID 15476228, 23146660]; methylisothiazolinone [PMID 30806763, 31629900]; mibolerone [PMID 8798622]; mifepristone [PMID 17584828, 19439560].
MMP3 is affected by moxifloxacin [PMID 24890593]; nickel atom [PMID 25583101]; nickel sulfate [PMID 16166746, 16780908]; paclitaxel [PMID 20705681]; paracetamol [PMID 29067470]; peptide [PMID 20004183]; phenobarbital [PMID 19159669]; phenytoin [PMID 15948689]; phorbol 13-acetate 12-myristate [PMID 8798622, 16176868, 20004183, 20858459]; pirinixic acid [PMID 19710929]; polychlorobiphenyl [PMID 21334430]; prinomastat [PMID 17267227]; progesterone [PMID 16009159, 17404688, 18570937, 22219637, 26604029, 27264040]; quercetin [PMID 21632981, 22592909, 34791735]; resorcinol [PMID 30806763]; rifampicin [PMID 24890593]; rofecoxib [PMID 16580899]; rotenone [PMID 32949572]; simvastatin [PMID 31260663]; sodium arsenite [PMID 29301061, 36089002]; sodium azide [PMID 12542540]; sodium dodecyl sulfate [PMID 30806763]; sotorasib [PMID 36139627]; streptozocin; tert-butyl hydroperoxide [PMID 35690295].
MMP3 is affected by testosterone [PMID 19693291, 33359661]; tetrachloroethene [PMID 16010555]; tetracycline [PMID 17267227]; tofacitinib [PMID 25398374]; trametinib [PMID 36139627]; triclosan [PMID 26604029]; tungsten molecular entity [PMID 28666766]; tunicamycin [PMID 33545341]; varespladib methyl [PMID 19765281]; zerumbone [PMID 20865247].
MMP3 is in a complex with RORA.